DNA polymerase alpha:primase complex
Type: complex
Organism: Homo sapiens
Identifier: SIGNOR-C262
Members: POLA1, POLA2, DNA primase complex

Curated causal relations that act on it:
1. DNA primase complex (complex: PRIM1, PRIM2) is a component of DNA polymerase alpha:primase complex (complex).
  Evidence (PMID 24043831; in vitro): At the replication fork, primase is present in a constitutive complex with DNA polymerase α (Pol α), which extends the RNA primer with deoxynucleotides and makes the resulting RNA–DNA primer available to the leading- and lagging-strand polymerases, Pols ε and δ, for processive elongation
2. POLA1 (DNA polymerase alpha catalytic subunit) is a component of DNA polymerase alpha:primase complex (complex).
  Evidence (PMID 24043831; in vitro): At the replication fork, primase is present in a constitutive complex with DNA polymerase α (Pol α), which extends the RNA primer with deoxynucleotides and makes the resulting RNA–DNA primer available to the leading- and lagging-strand polymerases, Pols ε and δ, for processive elongation
3. POLA2 (DNA polymerase alpha subunit B) is a component of DNA polymerase alpha:primase complex (complex).
  Evidence (PMID 24043831; in vitro): At the replication fork, primase is present in a constitutive complex with DNA polymerase α (Pol α), which extends the RNA primer with deoxynucleotides and makes the resulting RNA–DNA primer available to the leading- and lagging-strand polymerases, Pols ε and δ, for processive elongation